Pathway figure: The paracrine effects of Mac-ADSCs
Paper: Activating PIK3CA mutations in adipose-derived stem cells drive mutant-like phenotypes of wild-type cells in macrodactyly. Xiao Zhang, et al. Cell Death Dis. 2025 Dec;16(1). PMC12217521, F6
Possible Homo sapiens genes, matched automatically to the figure's text: PIK3CA, IL6, IL11, HGF, VEGFA

Caption: PIK3CA mutations activate the PI3K-AKT signaling pathway in ADSCs, transforming them into Mac-ADSCs and altering their cytokine secretion profile. The differentially secreted cytokines from Mac-ADSCs influence neighboring wild-type cells by activating their PI3K-AKT signaling pathway and enhancing their proliferation, migration, and invasion abilities. Additionally, these cytokines promote angiogenesis in VECs and adipogenesis in ADSCs. Notably, this paracrine effect can be reversed by the PIK3CA inhibitor BYL-719. This figure was created with Figdraw (https://www.figdraw.com/) and is permitted for publication
